cryptotanshinone
Mus musculus, Comparative Toxicogenomics Database, MeSH C037886

Interactions in context:
- cryptotanshinone inhibits the reaction [Carbon Tetrachloride results in increased expression of ACTA2 protein] (PMID 38936533)
- cryptotanshinone inhibits the reaction [TGFB1 protein results in increased expression of ACTA2 protein] (PMID 38936533)
- cryptotanshinone inhibits the reaction [Carbon Tetrachloride results in increased expression of COL1A1 protein] (PMID 38936533)
- cryptotanshinone inhibits the reaction [TGFB1 protein results in increased expression of COL1A1 protein] (PMID 38936533)
- cryptotanshinone inhibits the reaction [Carbon Tetrachloride results in increased expression of GPT protein] (PMID 38936533)
- cryptotanshinone inhibits the reaction [Lithocholic Acid results in increased expression of GPT protein] (PMID 36804361)
- cryptotanshinone inhibits the reaction [notoginsenoside R1 results in increased expression of MCL1 protein] (PMID 38316350)
- cryptotanshinone inhibits the reaction [Carbon Tetrachloride results in increased phosphorylation of STAT3 protein] (PMID 38936533)

Effects on cell and tissue processes:
- cryptotanshinone affects bile acid metabolic process, in Microsomes, Liver (PMID 36804361)
- [cryptotanshinone affects bile acid metabolic process] which affects the hydroxylation of Taurodeoxycholic Acid, in Microsomes, Liver (PMID 36804361)
- cryptotanshinone inhibits the reaction [[Lithocholic Acid affects bile acid metabolic process] which results in increased abundance of Bile Acids and Salts], in Plasma (PMID 36804361)
- cryptotanshinone inhibits the reaction [Carbon Tetrachloride results in increased cell population proliferation], in Liver (PMID 38936533)
- cryptotanshinone inhibits the reaction [[Carbon Tetrachloride results in increased collagen biosynthetic process] which results in increased abundance of Hydroxyproline], in Liver (PMID 38936533)
- cryptotanshinone promotes the reaction [INS protein results in increased establishment of protein localization to plasma membrane], in 3T3-L1 Cells (PMID 30591588)
- cryptotanshinone promotes the reaction [[INS protein results in increased establishment of protein localization to plasma membrane] which affects the localization of SLC2A4 protein], in 3T3-L1 Cells (PMID 30591588)
- cryptotanshinone inhibits the reaction [Lithocholic Acid results in increased leukocyte migration involved in inflammatory response], in Liver (PMID 36804361)
- cryptotanshinone inhibits the reaction [TGFB1 protein results in decreased lipid droplet formation], in Hepatic Stellate Cells, Cells, Cultured (PMID 38936533)
